Equation: stipitatonate + H2O = stipitatate + CO2
Left side:
- stipitatonate [stipitaton-4-olate]: CHEBI:57775; formula C9H3O6, charge -1; SMILES O=C1OC(=O)c2c([O-])cc(=O)c(O)cc21
- H2O [water]: CHEBI:15377; formula H2O, charge 0; SMILES O
Right side:
- stipitatate [stipitatate(1−)]: CHEBI:77842; formula C8H5O5, charge -1; SMILES O=C([O-])c1cc(O)cc(=O)c(O)c1
- CO2 [carbon dioxide]: CHEBI:16526; formula CO2, charge 0; SMILES O=C=O
Reaction SMILES (left to right): O=C1C=C([O-])C2=C(C=C1O)C(=O)OC2=O.[H]O[H]>>O=C([O-])C1=CC(O)=CC(=O)C(O)=C1.O=C=O
Status: approved, chemically balanced.

Literature: PMID:14109225

Enzyme classification: EC 4.1.1.60, stipitatonate decarboxylase
Gene Ontology function: GO:0050296 stipitatonate decarboxylase activity
Cross-references: MetaCyc STIPITATONATE-DECARBOXYLASE-RXN; KEGG R03739
Rhea entry RHEA:13885.
